A lipid-related gene of Saccharomyces cerevisiae S288c (LIPID MAPS Proteome Database).

EC Number: 1.3.1.94
Catalytic Activity: Ditrans,polycis-dolichol + NADP(+) = ditrans,polycis-polyprenol + NADPH. {ECO:0000269 PubMed:20637498}.
Disruption Phenotype: Suppression of filamentatous growth, defects in cell polarity, and cellular elongation, due to defects in N- glycosylation. {ECO:0000269 PubMed:20637498, ECO:0000269 PubMed:9055077}.
Function: Plays a key role in early steps of protein N-linked glycosylation by being required for the conversion of polyprenol into dolichol. Dolichols are required for the synthesis of dolichol-linked monosaccharides and the oligosaccharide precursor used for N-glycosylation. Acts as a polyprenol reductase that promotes the reduction of the alpha-isoprene unit of polyprenols into dolichols in a NADP-dependent mechanism. {ECO:0000269 PubMed:20637498}.
Pathway: Protein modification; protein glycosylation.
Similarity: Belongs to the steroid 5-alpha reductase family. Polyprenol reductase subfamily. {ECO:0000305}.
Subcellular Location: Endoplasmic reticulum membrane {ECO:0000250}; Multi-pass membrane protein {ECO:0000250}.
GO function: 3-oxo-5-alpha-steroid 4-dehydrogenase activity (ISS)
GO process: dolichol biosynthetic process (IMP); dolichol-linked oligosaccharide biosynthetic process (IMP); dolichol metabolic process (IMP); polyprenol catabolic process (IMP); protein glycosylation (IEA); pseudohyphal growth (IMP)
GO component: endoplasmic reticulum (IEA); integral component of membrane (IEA)
Domains: 3-oxo-5-alpha-steroid 4-dehydrogenase, C-terminal

The entry described above is DFG10, Dfg10p (Saccharomyces cerevisiae S288c).